MNXR170634: UDP-alpha-D-glucose:2-acylphloroglucinol 1-O-beta-glucosyltransferase

Reaction: UDP + a 2-acylphloroglucinol 1-O-beta-D-glucoside = UDP-alpha-D-glucose + a 2-acylphloroglucinol
Not balanced or not checked.
Compounds:
- UDP (MNXM1102128; chebi:58223), C9H11N2O12P2, charge -3, SMILES O=C1C=CN([C@@H]2O[C@H](COP(=O)([O-])OP(=O)([O-])[O-])[C@@H](O)[C@H]2O)C(=O)N1
- a 2-acylphloroglucinol 1-O-beta-D-glucoside (MNXM742486; chebi:141060), C13H15O9*, charge 0, SMILES [*]C(=O)C1=C(O[C@@H]2O[C@H](CO)[C@@H](O)[C@H](O)[C@H]2O)C=C(O)C=C1O
- UDP-alpha-D-glucose (MNXM1364019; chebi:58885), C15H22N2O17P2, charge -2, SMILES O=C1C=CN([C@@H]2O[C@H](COP(=O)([O-])OP(=O)([O-])O[C@H]3O[C@H](CO)[C@@H](O)[C@H](O)[C@H]3O)[C@@H](O)[C@H]2O)C(=O)N1
- a 2-acylphloroglucinol (MNXM727323; chebi:134386), C7H4O4*, charge -1, SMILES [*]C(=O)C1=C(O)C=C(O)C=C1[O-]
EC numbers: 2.4.1.358 (acylphloroglucinol glucosyltransferase)

The same reaction in each source database:
- KEGG R12160 (UDP-alpha-D-glucose:2-acylphloroglucinol 1-O-beta-glucosyltransferase): UDP-glucose + 2-Acylphloroglucinol <=> UDP + 2-Acylphloroglucinol 1-O-beta-D-glucoside
- MetaCyc RXN-18606: UDP-alpha-D-glucose + a 2-acylphloroglucinol => a 2-acylphloroglucinol 1-O-beta-D-glucoside + UDP + H+
- Rhea 56072: a 2-acylphloroglucinol + UDP-alpha-D-glucose = a 2-acylphloroglucinol 1-O-beta-D-glucoside + UDP
- ModelSEED rxn40924: UDP-glucose + CPD-19786 = UDP + 2-acylphloroglucinol-2-glucosides
